ytkA to dps operon
Bacillus subtilis 168, SubtiWiki

Genes in order:
1. ytkA
2. dps (BSU_30650): mini-ferritin
